Pathway: 1,6-anhydro-N-acetylmuramate degradation
Organism: Shewanella sp. (strain MR-7)

Class: Amino-sugar metabolism

Member: Anhydro-N-acetylmuramic acid kinase, gene anmK (Shewmr7_2964), UniProt Q0HSF7, EC 2.7.1.170
  1,6-anhydro-N-acetyl-beta-muramate + ATP + H2O = N-acetyl-D-muramate 6-phosphate + ADP + H(+) [RHEA:24952]
  Function: Catalyzes the specific phosphorylation of 1,6-anhydro-N-acetylmuramic acid (anhMurNAc) with the simultaneous cleavage of the 1,6-anhydro ring, generating MurNAc-6-P. Is required for the utilization of anhMurNAc either imported from the medium or derived from its own cell wall murein, and thus plays a role in cell wall recycling.
  Evidence for the pathway: by sequence model
